Curated chemical-gene interactions, Comparative Toxicogenomics Database
Organism: Mus musculus

Effects on cell and tissue processes:
- the compound inhibits the reaction [Vitamin A results in increased positive regulation of retinoic acid receptor signaling pathway], in Embryo, Mammalian, Fibroblasts, Cell Line (PMID 30818834)

Compound: Acriflavine (MeSH D000167)
